OptFlux repository model iMH805_775: Thiamine Metabolism
Organism: Saccharomyces cerevisiae
18 reactions.

- 5-amino-1-(5-phospho-D-ribosyl)imidazole + 2 H+ <-> 4-Amino-5-hydroxymethyl-2-methylpyrimidine + Glycolaldehyde + Phosphate in the cytoplasm. 4-amino-5-hydroxymethyl-2-methylpyrimidine synthetase, no gene assigned.
- 4-Amino-5-hydroxymethyl-2-methylpyrimidine + ATP <-> 4-Amino-2-methyl-5-phosphomethylpyrimidine + ADP + H+ in the cytoplasm. hydroxymethylpyrimidine kinase (ATP), no gene assigned.
- 4-Amino-2-methyl-5-phosphomethylpyrimidine + ATP <-> 2-Methyl-4-amino-5-hydroxymethylpyrimidine diphosphate + ADP in the cytoplasm. phosphomethylpyrimidine kinase, no gene assigned. PMID 10383756.
- 2-Methyl-4-amino-5-hydroxymethylpyrimidine diphosphate + 4-Methyl-5-(2-phosphoethyl)-thiazole + H+ <-> Diphosphate + Thiamin monophosphate in the cytoplasm. thiamine-phosphate diphosphorylase (EC 2.5.1.3), no gene assigned.
- H2O + Thiamin monophosphate <-> Phosphate + Thiamin in the cytoplasm. thiamin phosphatase, no gene assigned.
- ATP + Thiamin <-> AMP + H+ + Thiamine diphosphate in the cytoplasm. thiamine diphosphokinase (EC 2.7.6.2), no gene assigned.
- ATP + Thiamine diphosphate <-> ADP + Thiamin triphosphate in the cytoplasm. thiamine-diphosphate kinase (EC 2.7.6.2), no gene assigned.
- ATP + Thiamin monophosphate <-> ADP + Thiamine diphosphate in the cytoplasm. thiamine-phosphate kinase, no gene assigned.
- H2O + Thiamin <-> 4-Amino-5-hydroxymethyl-2-methylpyrimidine + 4-Methyl-5-(2-hydroxyethyl)-thiazole + H+ in the cytoplasm. thiaminase, no gene assigned.
- 4-Amino-5-hydroxymethyl-2-methylpyrimidine + ATP <-> 4-Amino-2-methyl-5-phosphomethylpyrimidine + ADP + H+ in the cytoplasm. hydroxymethylpyrimidine kinase (ATP) (EC 2.7.4.7), no gene assigned.
- 4-Amino-5-hydroxymethyl-2-methylpyrimidine + ATP <-> 4-Amino-2-methyl-5-phosphomethylpyrimidine + ADP + H+ in the cytoplasm. hydroxymethylpyrimidine kinase (ATP) (EC 2.7.4.7), no gene assigned.
- 4-Amino-2-methyl-5-phosphomethylpyrimidine + ATP <-> 2-Methyl-4-amino-5-hydroxymethylpyrimidine diphosphate + ADP in the cytoplasm. phosphomethylpyrimidine kinase (EC 2.7.4.7), no gene assigned. PMID 10383756.
- 4-Amino-2-methyl-5-phosphomethylpyrimidine + ATP <-> 2-Methyl-4-amino-5-hydroxymethylpyrimidine diphosphate + ADP in the cytoplasm. phosphomethylpyrimidine kinase (EC 2.7.4.7), no gene assigned. PMID 10383756.
- 4-Methyl-5-(2-hydroxyethyl)-thiazole + ATP <-> 4-Methyl-5-(2-phosphoethyl)-thiazole + ADP + H+ in the cytoplasm. hydroxyethylthiazole kinase (EC 2.5.1.3), no gene assigned.
- O-Acetyl-L-homoserine + L-Cysteine + Glycine + H+ + D-Xylulose 5-phosphate <-> 4-Aminobutanoate + 4-Methyl-5-(2-phosphoethyl)-thiazole + Acetate + CO2 + 3 H2O + Ammonium + Pyruvate in the cytoplasm. thiazole phosphate synthesis (xylulose 5-phosphate), yeast-specific, no gene assigned.
- O-Acetyl-L-homoserine + L-Cysteine + Glycine + H+ + alpha-D-Ribose 5-phosphate <-> 4-Aminobutanoate + 4-Methyl-5-(2-phosphoethyl)-thiazole + Acetate + CO2 + 3 H2O + Ammonium + Pyruvate in the cytoplasm. thiazole phosphate synthesis (ribose 5-phosphate), yeast-specifc, no gene assigned.
- 2 H2O + Thiamine diphosphate <-> H+ + 2 Phosphate + Thiamin in the extracellular. thiamin diphosphatase, extracellular (EC 3.1.3.2), no gene assigned.
- H2O + Thiamin monophosphate <-> Phosphate + Thiamin in the extracellular. thiamin phosphatase, extracellular (EC 3.1.3.2), no gene assigned.